BCAAs balance and its multiple roles via PI3K-AKT-mTOR signaling pathway
Branched Chain Amino Acids: Beyond Nutrition Metabolism. Cunxi Nie, et al. Int J Mol Sci. 2018 Apr;19(4):954. PMC5979320, F2

BCAAs balance and its multiple roles via PI3K-AKT-mTOR signaling pathway. BCAAs play important role as nitrogen donor for AAs, such as Ala, Glu, and Gln, and also as nutrient signal play critical roles in multiple metabolic functions through special signaling pathway, especially via PI3K-AKT-mTOR pathway. The metabolic imbalance of BCAAs can cause many health issues, such as diabetes and cancer. Abbreviations: AAs, amino acids; AKT, protein kinase B; Ala, alanine; Atg13, autophagy 13; BCAAs, branched chain amino acids; Deptor, domain containing mTOR interacting protein; 4E-BP1, 4E-binding protein 1; EAAs, essential amino acids; FIP200, focal adhesion kinase-interacting protein 200 kDa; Gln, glutamine; GLUT4, glucose transporter; Glu, glutamate; IRS-1, insulin receptor substrate 1; Leu, leucine; Lipin1, phosphatidate phosphatase Lipin1; mLST8, mammalian lethal with Sec13 protein 8 (also known as GβL), mSin1, target of rapamycin complex 2 subunit MAPKAP1; mTOR, mammalian target of rapamycin; mTORC1, mTOR complex 1; mTORC2, mTOR complex 2; p70S6K, p70S6 kinase; PDK1, 3-phosphoinositide dependent protein kinase-1; PI3K, phosphoinositide 3-kinase; PIP3, phosphatidylinositol-3,4,5-trisphosphate; PRAS40, proline-rich Akt substrate 40 kDa; Protor, proline-rich protein; Rag A/B, Ras-related GTP-binding protein A/B; Raptor, regulatory-associated protein of mTOR; Rheb, Ras homolog enriched in brain; Rictor, apamycin-insensitive companion of mTOR; Tel2, telomere length regulation protein; TSC, Tuberous sclerosis; Tti1, TELO2-interacting protein 1; ULK1, UNC51-like kinase 1. (The current understanding of the signaling pathway was based on annotations from the Kyoto Encyclopaedia of Genes and Genomes (KEGG)).

Automatic matches of the figure's words to Homo sapiens gene names (unchecked): DEPTOR, ATG13, MTOR, RHEB, TTI1, RICTOR, IRS1
Automatic matches of the figure's words to Mus musculus gene names (unchecked): Deptor, Atg13, Mtor, Rheb, Tti1, Rictor, Mlst8
